Regulatory network of cuproptosis in vascular calcification (VC)
Comprehensive Review of Mechanisms and Translational Perspectives on Programmed Cell Death in Vascular Calcification. Yiyang Cao, et al. Biomolecules. 2025 Dec;15(12). PMC12730727, F5

The regulatory network of cuproptosis in vascular calcification (VC). The cuproptosis and VC are linked by cuprooptosis-specific and related expressed genes, atherosclerosis, ferroptosis, and reactive oxygen species (ROS). Copper ions enter cells via copper transporter 1 (CTR1) and can activate multiple signaling pathways that lead to cuproptosis. Cuproptosis directly contributes to VC through two primary downstream pathways: (i) Mitochondrial proteotoxic stress driving osteogenic signaling: Copper-induced aggregation of lipoylated proteins and Fe-S cluster destabilization trigger mitochondrial proteotoxic stress. This results in a burst of mitochondrial ROS, which directly activates pro-osteogenic pathways (BMP-2); (ii) Direct activation of pro-calcific kinases: Intracellular copper ions directly activate key signaling cascades, including MAPK/ERK1/2 and PI3K/Akt/mTOR, which are known to phosphorylate and activate transcription factors driving the osteogenic transition of vascular smooth muscle cells (VSMCs)

Possible Homo sapiens genes, matched automatically to the figure's text: DLAT, ATP7A, SLC7A11, SOD1, GLS, FDX1, MTOR, SLC31A2, GPX4
